Source: MetaCyc pathway diagram

Processes:
1. arg + succinyl-CoA => N2-succinyl-L-arginine + coenzyme A + H+
   catalysed by: AstA; ornithine succinyltransferase / arginine succinyltransferase (AruG, AruF) (inhibited by agmatine, cadaverine, D-ornithine, putrescine, D-arginine)
2. 2 H2O + 2 H+ + N2-succinyl-L-arginine => 2 ammonium + CO2 + N2-succinyl-L-ornithine
   catalysed by: AstB
3. N2-succinyl-L-ornithine + 2-oxoglutarate => N2-succinyl-L-glutamate 5-semialdehyde + glu
   catalysed by: AruC; AstC
4. H2O + N2-succinyl-L-glutamate 5-semialdehyde + NAD+ => NADH + N2-succinylglutamate + 2 H+
   catalysed by: AstD
5. N2-succinylglutamate + H2O => succinate + glu
   catalysed by: AstE

The pathway described above is: L-arginine degradation II (AST pathway)

Identifier: AST-PWY
